Ortholog: calpain-2
KEGG ortholog K03853
Symbol: CAPN2
EC: 3.4.22.53

Pathways:
Protein processing in endoplasmic reticulum (map04141)
Apoptosis (map04210)
Necroptosis (map04217)
Cellular senescence (map04218)
Focal adhesion (map04510)
Alzheimer disease (map05010)
Pathways of neurodegeneration - multiple diseases (map05022)
Shigellosis (map05131)

Functional classification:
KEGG Orthology (KO) > Brite Hierarchies > Protein families: metabolism > Peptidases and inhibitors
Enzymes > 3. Hydrolases > 3.4  Acting on peptide bonds (peptidases) > 3.4.22  Cysteine endopeptidases > 3.4.22.53  calpain-2
Peptidases and inhibitors > Cysteine peptidases > Family C2: calpain family

Genes in model organisms:
Homo sapiens (human): CAPN2
Mus musculus (house mouse): Capn2
Rattus norvegicus (rat): Capn2
Danio rerio (zebrafish): capn8, capn2l, capn2a, capn2b

Cross-references:
GO: 0004198

References:
Imajoh S et al. Molecular cloning of the cDNA for the large subunit of the high-Ca2+-requiring form of human Ca2+-activated neutral protease. Biochemistry 27:8122-8 (1988) PMID:2852952
Santos DM et al. Distinct regulatory functions of calpain 1 and 2 during neural stem cell self-renewal and differentiation. PLoS One 7:e33468 (2012) doi:10.1371/journal.pone.0033468
